12-ethyl-71,71-dihydroxy-8-isobutylbacteriochlorophyllide c (cpd34983) in ModelSEED biochemistry

formula C37H41MgN4O6, charge -1, mass 661.051; SMILES CCC1:C2:C3:C(:C4:[N]5:C(:C(C):C6:C(C):C(C(C)O):C7:C:C8:C(C(O)O):C(CC(C)C):C9:C:C:1:[N]:3[Mg]~5(<-[N]:9:8)[N]:7:6)[C@@H](C)[C@@H]4CCC(=O)[O-])CC2=O

MetaCyc CPD-19768

Formed in:
- H2O + S-Adenosyl-L-methionine + 12-ethyl-71-hydroxy-8-isobutylbacteriochlorophyllide c <=> L-Methionine + H+ + 5'-Deoxyadenosine + 12-ethyl-71,71-dihydroxy-8-isobutylbacteriochlorophyllide c (rxn42828)
Consumed in:
- 12-ethyl-71,71-dihydroxy-8-isobutylbacteriochlorophyllide c <=> H2O + 12-ethyl-8-isobutylbacteriochlorophyllide e (rxn40681)